3alpha,7alpha-dihydroxy-5beta-cholestan-26-oyl-CoA (Homo sapiens): relations recorded in Recon X
The pairs below are inferred automatically from reactions and complexes. Any citations are for those, not for the pair itself.

3alpha,7alpha-dihydroxy-5beta-cholestan-26-oyl-CoA is produced from 3alpha,7alpha-dihydroxy-5beta-cholestan-26-oic acid [PMID 10479480, 10749848, 11980911]; chenodeoxycholoyl-CoA [PMID 1121274, 3746130, 6378901, 10706581, 12543708]; coenzyme A(4-) [PMID 10479480, 10749848, 11980911]; propionyl-CoA(4-) [PMID 1121274, 3746130, 6378901, 10706581, 12543708].
3alpha,7alpha-dihydroxy-5beta-cholestan-26-oyl-CoA is used to produce 3alpha,7alpha-dihydroxy-5beta-cholest-24-enoyl-CoA [PMID 8387517, 8943006]; chenodeoxycholoyl-CoA [PMID 1121274, 3746130, 6378901, 10706581, 12543708]; propionyl-CoA(4-) [PMID 1121274, 3746130, 6378901, 10706581, 12543708].
3alpha,7alpha-dihydroxy-5beta-cholestan-26-oyl-CoA reacts with coenzyme A(4-) [PMID 1121274, 3746130, 6378901, 10706581, 12543708].